FERRY complex subunits
Organism: Homo sapiens
Source: HGNC, mainclass

Members (5):
- CRYZL1, FERRY3, GATD1, PPP1R21, TBCK